Pathway: IMP biosynthesis via salvage pathway
Organism: Escherichia coli (strain K12)

Class: Purine metabolism

Sub-pathway: IMP from hypoxanthine
Step 1 of 1: Hypoxanthine phosphoribosyltransferase, gene hpt (b0125), UniProt P0A9M2, EC 2.4.2.8
  hypoxanthine + 5-phospho-alpha-D-ribose 1-diphosphate => IMP + diphosphate [RHEA:17973] PMID:12070315
  guanine + 5-phospho-alpha-D-ribose 1-diphosphate => GMP + diphosphate [RHEA:25424] PMID:12070315
  Cofactors: Mg(2+)
  Regulation: Inhibited by the product IMP (PubMed:12070315). Highly inhibited by nucleoside phosphonates, which are product analogs (PubMed:23927482, Ref.6).
  Location: Cytoplasm
  Function: Purine salvage pathway enzyme which catalyzes the transfer of the ribosyl-5-phosphate group from 5-phospho-alpha-D-ribose 1-diphosphate (PRPP) to the N9 position of hypoxanthine to yield IMP (inosine 5'-monophosphate). To a lesser extent, can also act on guanine leading to GMP, but shows a highly less efficient activity with xanthine.
  Evidence for the pathway: curator inference (PMID:12070315)

Sub-pathway: IMP from inosine
Step 1 of 1: Guanosine-inosine kinase, gene gsk (b0477), UniProt P0AEW6, EC 2.7.1.73
  guanosine + ATP => GMP + ADP + H(+) [RHEA:27710] PMID:10879466, PMID:7665468
  inosine + ATP => IMP + ADP + H(+) [RHEA:21140] PMID:10879466, PMID:7665468
  Cofactors: Mg(2+)
  Regulation: Guanosine and inosine kinase activities are both inhibited by ppGpp, a nucleotide messenger universally produced in bacteria following nutrient starvation. ppGpp binds to Gsk, and inhibits its activity by blocking conformational dynamics and inducing tetramerization. Inhibiting purine nucleotide synthesis is required during starvation to maintain levels of the metabolite 5'-phosphoribosyl-1'-diphosphate (pRpp), which is required for the synthesis of histidine and tryptophan (PubMed:32857952). Activity is slightly increased in the presence of pyrimidine nucleotides, while it is markedly inhibited by GDP and GTP (PubMed:10879466). Activity is stimulated by K(+) ions (PubMed:7665468). Guanosine and inosine kinase activities are inhibited by Cu(2+) or Zn(2+) (PubMed:7665468).
  Evidence for the pathway: curator inference (PMID:11440147)
